Organism: Campylobacter jejuni subsp. doylei (strain ATCC BAA-1458 / RM4099 / 269.97)

Sub-pathway: L-histidine from 5-phospho-alpha-D-ribose 1-diphosphate
Step 1 of 9: ATP phosphoribosyltransferase, gene hisG (JJD26997_1950), UniProt A7H5U7, EC 2.4.2.17
  1-(5-phospho-beta-D-ribosyl)-ATP + diphosphate = 5-phospho-alpha-D-ribose 1-diphosphate + ATP [RHEA:18473]
  Cofactors: Mg(2+)
  Regulation: Feedback inhibited by histidine.
  Location: Cytoplasm
  Function: Catalyzes the condensation of ATP and 5-phosphoribose 1-diphosphate to form N'-(5'-phosphoribosyl)-ATP (PR-ATP). Has a crucial role in the pathway because the rate of histidine biosynthesis seems to be controlled primarily by regulation of HisG enzymatic activity.
  Evidence for the pathway: by sequence model
Step 4 of 9: 1-(5-phosphoribosyl)-5-[(5-phosphoribosylamino)methylideneamino] imidazole-4-carboxamide isomerase, gene hisA (JJD26997_1956), UniProt A7H5V3, EC 5.3.1.16
  1-(5-phospho-beta-D-ribosyl)-5-[(5-phospho-beta-D-ribosylamino)methylideneamino]imidazole-4-carboxamide = 5-[(5-phospho-1-deoxy-D-ribulos-1-ylimino)methylamino]-1-(5-phospho-beta-D-ribosyl)imidazole-4-carboxamide [RHEA:15469]
  Location: Cytoplasm
  Evidence for the pathway: by sequence model
Step 5 of 9: Imidazole glycerol phosphate synthase subunit HisF, gene hisF (JJD26997_1957), UniProt A7H5V4, EC 4.3.2.10
  5-[(5-phospho-1-deoxy-D-ribulos-1-ylimino)methylamino]-1-(5-phospho-beta-D-ribosyl)imidazole-4-carboxamide + L-glutamine = D-erythro-1-(imidazol-4-yl)glycerol 3-phosphate + 5-amino-1-(5-phospho-beta-D-ribosyl)imidazole-4-carboxamide + L-glutamate + H(+) [RHEA:24793]
  Location: Cytoplasm
  Function: IGPS catalyzes the conversion of PRFAR and glutamine to IGP, AICAR and glutamate. The HisF subunit catalyzes the cyclization activity that produces IGP and AICAR from PRFAR using the ammonia provided by the HisH subunit.
  Evidence for the pathway: by sequence model
Step 6 of 9: Histidine biosynthesis bifunctional protein HisB, gene hisB (JJD26997_1952), UniProt A7H5U9, EC 3.1.3.15, 4.2.1.19
  D-erythro-1-(imidazol-4-yl)glycerol 3-phosphate = 3-(imidazol-4-yl)-2-oxopropyl phosphate + H2O [RHEA:11040]
  L-histidinol phosphate + H2O = L-histidinol + phosphate [RHEA:14465]
  Cofactors: Mg(2+), Zn(2+)
  Location: Cytoplasm
  Evidence for the pathway: by sequence model
Step 7 of 9: Histidinol-phosphate aminotransferase, gene hisC (JJD26997_1646), UniProt A7H556, EC 2.6.1.9
  L-histidinol phosphate + 2-oxoglutarate = 3-(imidazol-4-yl)-2-oxopropyl phosphate + L-glutamate [RHEA:23744]
  Cofactors: pyridoxal 5'-phosphate
  Evidence for the pathway: by sequence model
Step 8 of 9: Histidine biosynthesis bifunctional protein HisB, gene hisB (JJD26997_1952), UniProt A7H5U9, EC 3.1.3.15, 4.2.1.19
  D-erythro-1-(imidazol-4-yl)glycerol 3-phosphate = 3-(imidazol-4-yl)-2-oxopropyl phosphate + H2O [RHEA:11040]
  L-histidinol phosphate + H2O = L-histidinol + phosphate [RHEA:14465]
  Cofactors: Mg(2+), Zn(2+)
  Location: Cytoplasm
  Evidence for the pathway: by sequence model

Pathway: L-histidine biosynthesis (amino-acid biosynthesis) in Campylobacter jejuni subsp. doylei (strain ATCC BAA-1458 / RM4099 / 269.97).
